Reaction: H(+) (MNXM1) + alpha-aminopropionitrile (MNXM5613) + 2 H2O (WATER) = NH4(+) (MNXM729302) + alanine (MNXM733981)
Mass and charge balanced.

The same reaction in each source database:
- KEGG: alpha-Aminopropiononitrile + 2 H2O <=> Alanine + Ammonia
- ModelSEED: 2 H2O + H+ + alpha-Aminopropiononitrile = NH3 + Alanine

Names: alpha-aminopropiononitrile aminohydrolase; alpha-Aminopropiononitrile aminohydrolase; R03542; nitrilase
EC numbers: 3.5.5.1 (nitrilase)
Source identifiers: KEGG R03542, ModelSEED rxn02525
MetaNetX MNXR145813
